Identification of Key Genes Related With Aspartic Acid Metabolism and Corresponding Protein Expression in Human Colon Cancer With Postoperative Prognosis and the Underlying Molecular Pathways Prediction
Identification of Key Genes Related With Aspartic Acid Metabolism and Corresponding Protein Expression in Human Colon Cancer With Postoperative Prognosis and the Underlying Molecular Pathways Prediction. Weixuan Sun, et al. Front Cell Dev Biol. 2022;10:812271. PMC8841526, F8

(A) IPA gene interaction network prediction diagram of differential genes. The prognostic genes ASNS and CEBPA are circled in red. Red represents up regulation and green represents down regulation. (B) The local interaction pathway diagram predicted by the IPA interaction network. The solid line represents the existing work verification, and the dash line represents the prediction. (C) The downstream genes of CEBPA. The blue arrow indicates inhibition.

Possible Homo sapiens genes, matched automatically to the figure's text: ANPEP, LEFTY1, ID1, ASNS, CYP2B6, CEBPA, MAX
